WSTF (bromodomain adjacent to zinc finger domain 1B)
Homo sapiens, iPTMnet

Substrates (phosphorylation sites) (1):
- H2AX (H2A.X variant histone): Y143 (UniProt); PMID 19092802
